Protein pupylation in Mycobacterium tuberculosis (strain ATCC 25177 / H37Ra)

Class: Protein modification

Member: Pup--protein ligase, gene pafA (MRA_2112), UniProt A5U4C3, EC 6.3.1.19
  ATP + [prokaryotic ubiquitin-like protein]-L-glutamate + [protein]-L-lysine = ADP + phosphate + N(6)-([prokaryotic ubiquitin-like protein]-gamma-L-glutamyl)-[protein]-L-lysine.
  Function: Catalyzes the covalent attachment of the prokaryotic ubiquitin-like protein modifier Pup to the proteasomal substrate proteins, thereby targeting them for proteasomal degradation. This tagging system is termed pupylation. The ligation reaction involves the side-chain carboxylate of the C-terminal glutamate of Pup and the side-chain amino group of a substrate lysine.
  Evidence for the pathway: by sequence model
